Pathway: dimethylallyl diphosphate biosynthesis
Organism: Brucella anthropi (strain ATCC 49188 / DSM 6882 / CCUG 24695 / JCM 21032 / LMG 3331 / NBRC 15819 / NCTC 12168 / Alc 37) (Ochrobactrum anthropi)

Class: Isoprenoid biosynthesis

Sub-pathway: dimethylallyl diphosphate from (2E)-4-hydroxy-3-methylbutenyl diphosphate
Step 1 of 1: 4-hydroxy-3-methylbut-2-enyl diphosphate reductase, gene ispH (Oant_0589), UniProt A6WWG6, EC 1.17.7.4
  isopentenyl diphosphate + 2 oxidized [2Fe-2S]-[ferredoxin] + H2O = (2E)-4-hydroxy-3-methylbut-2-enyl diphosphate + 2 reduced [2Fe-2S]-[ferredoxin] + 2 H(+) [RHEA:24488]
  dimethylallyl diphosphate + 2 oxidized [2Fe-2S]-[ferredoxin] + H2O = (2E)-4-hydroxy-3-methylbut-2-enyl diphosphate + 2 reduced [2Fe-2S]-[ferredoxin] + 2 H(+) [RHEA:24825]
  Cofactors: [4Fe-4S] cluster
  Function: Catalyzes the conversion of 1-hydroxy-2-methyl-2-(E)-butenyl 4-diphosphate (HMBPP) into a mixture of isopentenyl diphosphate (IPP) and dimethylallyl diphosphate (DMAPP). Acts in the terminal step of the DOXP/MEP pathway for isoprenoid precursor biosynthesis.
  Evidence for the pathway: by sequence model
